Reaction: acetyl-phosphate trimethylamine:thioredoxin disulfide oxidoreductase (N,N,N-trimethylglycine-forming)
KEGG reaction R07228

Equation:
Acetyl phosphate + Trimethylamine + Thioredoxin disulfide + H2O <=> Betaine + Orthophosphate + Thioredoxin

Compounds:
  H2O (C00001, H2O)
  Orthophosphate (C00009, H3PO4)
  Acetyl phosphate (C00227, C2H5O5P)
  Thioredoxin (C00342, C10H14N4O4S2R4)
  Thioredoxin disulfide (C00343, C10H12N4O4S2R4)
  Trimethylamine (C00565, C3H9N)
  Betaine (C00719, C5H11NO2)

Substrate-product pairs:
  Thioredoxin / Thioredoxin disulfide (RC00013)
  Trimethylamine / Betaine (RC01842)

Pathways:
  Glycine, serine and threonine metabolism (map00260)
  Metabolic pathways (map01100)

Enzymes:
  betaine reductase (EC 1.21.4.4)

Orthologs:
  glycine/sarcosine/betaine reductase complex component A (grdA, K10670)
  glycine/sarcosine/betaine reductase complex component C subunit alpha (grdD, K21576)
  glycine/sarcosine/betaine reductase complex component C subunit beta (grdC, K21577)
  betaine reductase complex component B subunit alpha (grdI, K21578)
  betaine reductase complex component B subunit beta (grdH, K21579)

Cross-references:
  RHEA: 11851
